Fructose metabolism

Organism: Homo sapiens
Source: Reactome R-HSA-5652084; GO: fructose metabolic process (GO:0006000)

Fructose is found in fruits, is one of the components of the disaccharide sucrose, and is a widely used sweetener in processed foods. Dietary fructose is catabolized in the liver via fructose 1-phosphate to yield dihydroxyacetone phosphate and glyceraldehyde 3-phosphate, which then are converted to pyruvate via steps of canonical glycolysis (Hers & Kusaka 1953; Sillero et al. 1969). Excessive dietary intake of fructose and its metabolism have been associated with major disease risks in humans, although this issue remains controversial (Kolderup & Svihus 2015; DiNicolantonio et al. 2015; Bray 2013; Mayes 1993; Rippe & Angelopoulos 2013; van Buul et al. 2013). Fructose can also be synthesized from glucose via the polyol pathway (Hers 1960; Oates 2008). This synthetic process provides the fructose found in seminal fluid and, in other tissues, can contribute to pathologies of diabetes.
Evidence (PubMed): 13093749, 24666553, 5823111, 23493538, 8213607, 23493540, 26199742, 14401391, 25639270, 18220710

Part of: Carbohydrate metabolism
Child pathways:
- Fructose catabolism
- Fructose biosynthesis

Participating genes (sub-pathways included) (7): AKR1B1, ALDH1A1, ALDOB, GLYCTK, KHK, SORD, TKFC